Regulated entity: CCNF
Type: protein
Organism: Homo sapiens
Identifier: P41002
Protein name: Cyclin-F

Curated causal relations that act on it:
1. AKT (protein family: AKT1, AKT2, AKT3) up-regulates the activity of CCNF by phosphorylation at Thr31 (RRRPRNLtILSLPED), Ser577 (TKRKRENsLQEDRGS).
  Evidence (PMID 28954236; Homo sapiens, U2-OS cell): AKT phosphorylation of cyclin F enhances its stability and promotes assembly into productive E3 ligase complexes.
2. CSNK2A1 (Casein kinase II subunit alpha) down-regulates the activity of CCNF by phosphorylation at Ser621 (GYEGDQEsEGEKEGD).
  Evidence (PMID 29021214; Homo sapiens): We determined that casein kinase II (CK2) can phosphorylate Ser621 and thereby regulate the E3 ligase activity of the SCF(cyclin F) complex.
3. APC-c (complex: CDC27, CDC16, CDC26, ANAPC13, ANAPC1, ANAPC11, CDC23, ANAPC7, ANAPC5, ANAPC4, ANAPC2, ANAPC10) destabilizes CCNF by ubiquitination.
  Evidence (PMID 27653696; Homo sapiens): We show that cyclin F, a cell-cycle-regulated substrate receptor (F-box protein) for the SCF, is targeted for degradation by APC/C. Furthermore, we establish that Cdh1 is itself a substrate of SCF(cyclin F). Cyclin F loss impairs Cdh1 degradation and delays S-phase entry, and this delay is reversed by simultaneous removal of Cdh1.